pyruvate kinase
Rhea reaction RHEA:56952

Enzyme classification: EC 2.7.1.40, pyruvate kinase
Equation: CTP + pyruvate = CDP + phosphoenolpyruvate + H(+)
Participants:
- CTP [CTP(4−)]: CHEBI:37563; formula C9H12N3O14P3, charge -4; SMILES Nc1ccn([C@@H]2O[C@H](COP(=O)([O-])OP(=O)([O-])OP(=O)([O-])[O-])[C@@H](O)[C@H]2O)c(=O)n1
- pyruvate: CHEBI:15361; formula C3H3O3, charge -1; SMILES CC(=O)C(=O)[O-]
- CDP [CDP(3−)]: CHEBI:58069; formula C9H12N3O11P2, charge -3; SMILES Nc1ccn([C@@H]2O[C@H](COP(=O)([O-])OP(=O)([O-])[O-])[C@@H](O)[C@H]2O)c(=O)n1
- phosphoenolpyruvate [phosphonatoenolpyruvate]: CHEBI:58702; formula C3H2O6P, charge -3; SMILES C=C(OP(=O)([O-])[O-])C(=O)[O-]
- H(+) [hydron]: CHEBI:15378; formula H, charge 1; SMILES [H+]
Reaction SMILES (left to right): NC1=NC(=O)N([C@@H]2O[C@H](COP(=O)([O-])OP(=O)([O-])OP(=O)([O-])[O-])[C@@H](O)[C@H]2O)C=C1.CC(=O)C(=O)[O-]>>NC1=NC(=O)N([C@@H]2O[C@H](COP(=O)([O-])OP(=O)([O-])[O-])[C@@H](O)[C@H]2O)C=C1.C=C(OP(=O)([O-])[O-])C(=O)[O-].[H+]
Status: approved, chemically balanced.
Cross-references: KEGG R00572
Specific form of: a ribonucleoside 5'-triphosphate + pyruvate = a ribonucleoside 5'-diphosphate + phosphoenolpyruvate + H(+) (RHEA:56960)

Literature: PMID:11994161, PMID:11104698, PMID:14389299, PMID:13618030, PMID:14907737, PMID:39009072
